Organism: Psychromonadaceae/Aeromonadales
Source: RegPrecise 3
Regulator type: Transcription factor
Regulation mode: activator (repressor)
Genomes: Moritella sp. PE36 (35 genes); Psychromonas sp. CNPT3 (7 genes); Aeromonas hydrophila subsp. hydrophila ATCC 7966 (49 genes); Aeromonas salmonicida subsp. salmonicida A449 (49 genes)
Most common sites: TACCCATTTGGTAATA, TACTACTATATTGGTA, TAACCCTTTAGGGCTA, TACCTATTTATGTATA, TAACCCCTAATAGGTA, TACTCATAAATAGGTA

Regulated gene orthologs, most conserved first:
- napA (Periplasmic nitrate reductase precursor (EC 1.7.99.4)): 4 of 4 genomes (PE36_12527, PCNPT3_07880, AHA_1586, ASA_2771)
- napB (Nitrate reductase cytochrome c550-type subunit): 4 of 4 genomes (PE36_12522, PCNPT3_07875, AHA_1589, ASA_2768)
- napC (Cytochrome c-type protein NapC): 4 of 4 genomes (PE36_12517, PCNPT3_07870, AHA_1590, ASA_2767)
- napF (Periplasmic nitrate reductase, ferredoxin-type protein NapF): 4 of 4 genomes (PE36_12557, PCNPT3_07890, AHA_1584, ASA_2773)
- napD (Periplasmic nitrate reductase component NapD): 4 of 4 genomes (PE36_12552, PCNPT3_07885, AHA_1585, ASA_2772)
- nrfA (Nitrite reductase, cytochrome c(552)): 3 of 4 genomes (PE36_10173, AHA_2464, ASA_2321)
- nrfB (Cytochrome c-type protein NrfB precursor): 3 of 4 genomes (PE36_10178, AHA_2465, ASA_2322)
- nrfC (Nitrite reductase, Fe-S center subunit): 3 of 4 genomes (PE36_10183, AHA_2466, ASA_2323)
- nrfD (Nitrite reductase, NrfD component): 3 of 4 genomes (PE36_10188, AHA_2467, ASA_2324)
- nirB (Nitrite reductase large subunit (EC 1.7.1.4)): 3 of 4 genomes (PE36_10598, AHA_4118, ASA_0196)
- nirD (Nitrite reductase small subunit (EC 1.7.1.4)): 3 of 4 genomes (PE36_10603, AHA_4119, ASA_0194)
- nirC (Nitrite transporter, FNT family): 3 of 4 genomes (PE36_10608, AHA_4120, ASA_0193)
- frdA (Fumarate reductase subunit A (EC 1.3.5.4)): 3 of 4 genomes (PE36_18239, AHA_3208, ASA_1105)
- frdB (Fumarate reductase subunit B (EC 1.3.5.4)): 3 of 4 genomes (PE36_18234, AHA_3209, ASA_1104)
- frdC (Fumarate reductase subunit C (EC 1.3.5.4)): 3 of 4 genomes (PE36_18229, AHA_3210, ASA_1103)
- frdD (Fumarate reductase subunit D (EC 1.3.5.4)): 3 of 4 genomes (PE36_18224, AHA_3211, ASA_1102)
- adhB (Alcohol dehydrogenase, iron-containing (EC 1.1.1.1)): 3 of 4 genomes (PE36_21504, AHA_1463, ASA_2902)
- dcuC (C4-dicarboxylate transporter): 3 of 4 genomes (PE36_10848, AHA_1917, ASA_2368)
- nqrA (Na(+)-translocating NADH-quinone reductase, subunit A (EC 1.6.5.-)): 3 of 4 genomes (PE36_22040, AHA_1136, ASA_3199)
- nqrB (Na(+)-translocating NADH-quinone reductase, subunit B (EC 1.6.5.-)): 3 of 4 genomes (PE36_22035, AHA_1137, ASA_3198)
- nqrC (Na(+)-translocating NADH-quinone reductase, subunit C (EC 1.6.5.-)): 3 of 4 genomes (PE36_22030, AHA_1138, ASA_3197)
- nqrD (Na(+)-translocating NADH-quinone reductase, subunit D (EC 1.6.5.-)): 3 of 4 genomes (PE36_22025, AHA_1139, ASA_3196)
- nqrE (Na(+)-translocating NADH-quinone reductase, subunit E (EC 1.6.5.-)): 3 of 4 genomes (PE36_22020, AHA_1140, ASA_3195)
- nqrF (Na(+)-translocating NADH-quinone reductase, subunit F (EC 1.6.5.-)): 3 of 4 genomes (PE36_22015, AHA_1141, ASA_3194)
- pdhR (Pyruvate utilization transcriptional regulator PdhR, GntR family): 3 of 4 genomes (PE36_00409, AHA_3864, ASA_0418)
- aceE (Pyruvate dehydrogenase E1 component (EC 1.2.4.1)): 3 of 4 genomes (PE36_00414, AHA_3863, ASA_0419)
- aceF (Dihydrolipoamide acetyltransferase component of pyruvate dehydrogenase complex (EC 2.3.1.12)): 3 of 4 genomes (PE36_00419, AHA_3862, ASA_0420)
- lpdA (Dihydrolipoamide dehydrogenase of pyruvate dehydrogenase complex (EC 1.8.1.4)): 3 of 4 genomes (PE36_00424, AHA_3861, ASA_0421)
- ompW (Outer membrane protein W precursor): 2 of 4 genomes (PE36_21995, AHA_3953)
- narQ (Nitrate/nitrite sensor protein (EC 2.7.3.-)): 2 of 4 genomes (PE36_12572, PCNPT3_07900)
- narP (Nitrate/nitrite response regulator protein): 2 of 4 genomes (PE36_12577, PCNPT3_07905)
- nrfE (Nitrite reductase, cytochrome c-type heme lyase subunit nrfE): 2 of 4 genomes (AHA_2468, ASA_2325)
- nrfF (Putative thiol:disulfide oxidoreductase, nitrite reductase complex assembly): 2 of 4 genomes (AHA_2469, ASA_2326)
- nrfG (Nitrite reductase, cytochrome c-type heme lyase subunit nrfG): 2 of 4 genomes (AHA_2470, ASA_2327)
- torY (Biotin sulfoxide reductase, cytochrome c-type): 2 of 4 genomes (AHA_4048, ASA_0266)
- torZ (Biotin sulfoxide reductase): 2 of 4 genomes (AHA_4049, ASA_0265)
- focA (Formate transporter, FNT family): 2 of 4 genomes (AHA_1942, ASA_2351)
- pflB (Pyruvate formate-lyase (EC 2.3.1.54)): 2 of 4 genomes (AHA_1941, ASA_2352)
- dcuB (C4-dicarboxylate transporter): 2 of 4 genomes (AHA_1485, ASA_2882)
- cysG (Siroheme synthase / Precorrin-2 oxidase (EC 1.3.1.76) / Sirohydrochlorin ferrochelatase (EC 4.99.1.4) / Uroporphyrinogen-III methyltransferase (EC 2.1.1.107)): 2 of 4 genomes (AHA_4121, ASA_0192)
- napF2 (Periplasmic nitrate reductase, ferredoxin-type protein NapF): 2 of 4 genomes (AHA_0251, ASA_4147)
- nhaP (Predicted Na+/H+ antiporter): 2 of 4 genomes (AHA_0431, ASA_3913)
- napG (Periplasmic nitrate reductase, ferredoxin-type protein NapG): 2 of 4 genomes (AHA_1587, ASA_2770)
- napH (Periplasmic nitrate reductase, polyferredoxin NapH): 2 of 4 genomes (AHA_1588, ASA_2769)
- pckA (Phosphoenolpyruvate carboxykinase (EC 4.1.1.49)): 2 of 4 genomes (AHA_0565, ASA_3771)
- hybO (Hydrogenase II, small subunit (EC 1.12.99.6)): 2 of 4 genomes (AHA_2526, ASA_1788)
- hybA (Hydrogenase II, FeS ferredoxin-type component (EC 1.12.99.6)): 2 of 4 genomes (AHA_2525, ASA_1789)
- hybB (Hydrogenase II, cytochrome b type component (EC 1.12.99.6)): 2 of 4 genomes (AHA_2524, ASA_1790)
- hybC (Hydrogenase II, large subunit (EC 1.12.99.6)): 2 of 4 genomes (AHA_2523, ASA_1791)
- hybD (Hydrogenase II, predicted maturation peptidase (EC 1.12.99.6)): 2 of 4 genomes (AHA_2522, ASA_1792)
- hybE (Hydrogenase II, maturation chaperone (EC 1.12.99.6)): 2 of 4 genomes (AHA_2521, ASA_1793)
- ASA_0195 (Hypothetical protein): 1 of 4 genomes (ASA_0195)

Regulog: NarP - Psychromonadaceae/Aeromonadales
Biological process: Nitrate and nitrite respiration
Effector: Nitrite; Nitrate
Regulator family: LuxR
